MAPK
Gallus gallus, iPTMnet

Note: the organism is that of the substrates

Substrates (phosphorylation sites) (2):
- CEBPB (CCAAT/enhancer binding protein beta): T220 (UniProt); PMID 18647749
- MYLK (myosin light chain kinase): S1768 (UniProt); PMID 12176732
